Methyl Parathion
Neohelice granulata, Comparative Toxicogenomics Database, MeSH D008743

Methyl Parathion results in increased activity of protein:
- CAT (PMID 16675014)

Interactions in context:
- sesamol inhibits the reaction [Methyl Parathion results in increased activity of CAT protein] (PMID 16675014)
